diazoline
Homo sapiens, Comparative Toxicogenomics Database, MeSH C025079

Diazoline results in decreased activity of protein:
- KCNH2 (PMID 28551711)
